EC 3.4.21.98: hepacivirin (BRENDA) (part 3 of 17)
Reaction: Hydrolysis of four peptide bonds in the viral precursor polyprotein, commonly with Asp or Glu in the P6 position, Cys or Thr in P1 and Ser or Ala in P1'
Inhibitors (-) in Hepacivirus C: peptidyl-alpha ketoamides [Liu 2004]; RNA aptamer G9-I (noncompetitive inhibition, Arg161 as well Arg130 of the NS3 protease domain are essential for interaction with the G9-I aptamer) [Hwang 2000]; RNA aptamer G9-II [Hwang 2000]; RNA aptamer G9-III [Hwang 2000]; antibody Fv fragment (specific for the HCV NS3 protease domain, IC50: 71.3 nM) [Kasai 2001]; acetyl-Asp-D-Glu-Leu-Ile-(beta-cyclohexylalanine)-Cys-(Me)Ala-Ser-His-Leu-NH2 (IC50: 0.0006 mM, inhibitor is cleaved by NS3/4A protease) [Ingallinella 2000]; acetyl-Asp-Glu-(3,3-diphenylalanine)-Ile-(beta-cyclohexylalanine)-Cys-(Me)Ala-Ser-His-Leu-NH2 (IC50: 0.0034 mM, inhibitor is cleaved by NS3/4A protease) [Ingallinella 2000]; acetyl-Glu-Asp-Val-Val-(alpha-aminobutyryl)-Cys-(1,2,3,4-tetrahydroisoquinoline-3-L-carboxyl)-Nle-Ser-Tyr-NH2 (IC50: 0.0019 mM, inhibitor is cleaved by NS3/4A protease) [Ingallinella 2000]; acetyl-Glu-Asp-Val-Val-(alpha-aminobutyryl)-Cys-(Me)Ala-Nle-Ser-Tyr-NH2 (IC50: 0.0035 mM, inhibitor is cleaved by NS3/4A protease) [Ingallinella 2000]; acetyl-Glu-Asp-Val-Val-Leu-Cys-(1,2,3,4-tetrahydroisoquinoline-3-L-carboxyl)-Nle-Ser-Tyr-NH2 (IC50: 0.001 mM, inhibitor is cleaved by NS3/4A protease) [Ingallinella 2000]; 3-[2-(2-Benzyloxycarbonylamino-3-methyl-pentanoylamino)-4-methyl-pentanoylamino]-5,5-difluoro-2-oxo-pentanoic acid [Narjes 2000]; 3-[2-(2-tert-Butoxycarbonylamino-4-carboxy-butyrylamino)-4-methyl-pentanoylamino]-5,5-difluoro-2-oxo-pentanoic acid [Narjes 2000]; 3-[2-(2-[2-[2-(2-Acetylamino-3-carboxy-propionylamino)-4-carboxy-butyrylamino]-3,3-diphenyl-propionylamino]-4-carboxy-butyrylamino)-3-cyclohexyl-propionylamino]-5,5-difluoro-2-oxo-pentanoic acid [Narjes 2000]; 3-[2-[2-(2-Acetylamino-3,3-diphenyl-propionylamino)-4-tert-butoxycarbonyl-butyrylamino]-3-cyclohexyl-propionylamino]-5,5-difluoro-2-oxo-pentanoic acid [Narjes 2000]; alpha-ketoacids incorporating difluoroaminobutyric acid in the p1 position are potent slow binding inhibitors [Narjes 2000]; acetyl-Asp-Glu-(diaminopropionyl)-(N-beta-dansyl)-Glu-(beta-cyclohexylalanine)-Cys-OH [Koch 2001]; 2-[1-[1-(1-Carbamoyl-3-methyl-butylcarbamoyl)-2-carboxy-ethylcarbamoyl]-2-cyclohexyl-ethylcarbamoyl]-cyclohexanecarboxylic acid (IC50: 0.015 mM, wild-type enzyme, IC50: 0.017 mM, mutant enzyme K136R, IC50: 0.027 mM, mutant enzyme K136M, IC50: 0.05 mM, mutant enzyme K136S, IC50: above 0.3 mM, mutant enzyme R109Q) [Ingallinella 2002]; 2-[1-[2-Carboxy-1-(1-ethylcarbamoyl-3-methyl-butylcarbamoyl)-ethylcarbamoyl]-2-cyclohexyl-ethylcarbamoyl]-cyclohexanecarboxylic acid (IC50: 0.032 mM) [Ingallinella 2002]
Inhibitors (-) in Hepacivirus C: 2,2-Dihydroxy-indan-1,3-dione [Liu 2003]; 2-(4-Butyl-phenyl)-2-phenylsulfanyl-indan-1,3-dione (IC50: 0.0017 mM) [Liu 2003]; 2-Hydroxy-2-(1-nitro-ethyl)-indan-1,3-dione [Liu 2003]; 2-Hydroxy-2-(2-nitro-cyclopentyl)-indan-1,3-dione [Liu 2003]; 2-Methyl-2-phenylsulfanyl-indan-1,3-dione (IC50: 0.0036 mM) [Liu 2003]; 2-Phenyl-2-phenylsulfanyl-indan-1,3-dione (IC50: 0.012 mM) [Liu 2003]; 2-Phenylsulfanyl-2-p-tolyl-indan-1,3-dione (IC50: 0.0031 mM) [Liu 2003]; many NS3 protease inhibitors have taken advantage of an unusual product inhibition by N-terminal products of cleavage at the polyprotein processing sites [Priestley 2002]; acetyl-Asp-Glu-Val-Val-Pro-boroAlg-OH (the inhibitor binds in an antiparrallel manner to beta-strand E2 and interacts with the unprimed sites of the substrate binding pocket. In the NS3/NS4 inhibitor complex, the inhibitor behaves like a reaction intermediate analog. In the absence of the cofactor, inhibitor binding is an order of magnitude weaker) [Archer 2002]; benzyloxycarbonyl-L-Ile-L-Leu-L-(difluoro)aminobutyric acid [Di Marco 2000]; tert-butyloxacrybonyl-L-Glu-L-Leu-L-(difluoro)aminobutyric acid [Di Marco 2000]; 2-(2-[2-[2-(4-Carboxy-2-isobutoxycarbonylamino-butyrylamino)-4-methyl-pentanoylamino]-3-mercapto-propionylamino]-ethyl)-benzoic acid (IC50: above 0.1 mM) [Colarusso 2003]; 2-(2-[2-[2-(4-Carboxy-2-isobutoxycarbonylamino-butyrylamino)-4-methyl-pentanoylamino]-3-mercapto-propionylamino]-ethyl)-benzoic acid methyl ester (IC50: 0.054 mM) [Colarusso 2003]; 3-(2-[2-[2-(4-carboxy-2-isobutoxycarbonylamino-butyrylamino)-4-methyl-pentanoylamino]-3-mercapto-propionylamino]-ethyl)-benzoic acid (IC50: 0.0092 mM) [Colarusso 2003]; 3-(2-[2-[2-(4-Carboxy-2-isobutoxycarbonylamino-butyrylamino)-4-methyl-pentanoylamino]-3-mercapto-propionylamino]-ethyl)-benzoic acid methyl ester (IC50: 0.025 mM) [Colarusso 2003]; 4-(2-[2-[2-(2-tert-Butoxycarbonylamino-3-methyl-butyrylamino)-4-methyl-pentanoylamino]-4,4-difluoro-but-2-enoylamino]-ethyl)-3-chloro-benzoic acid (highly specific) [Colarusso 2003]; 4-(2-[2-[2-(2-tert-Butoxycarbonylamino-4-carboxy-butyrylamino)-4-methyl-pentanoylamino]-4,4-difluoro-but-2-enoylamino]-ethyl)-3-chloro-benzoic acid (reversible competitive inhibitor, highly specific) [Colarusso 2003]; 4-(2-[2-[2-(4-carboxy-2-isobutoxycarbonylamino-butyrylamino)-4-methyl-pentanoylamino]-3-mercapto-propionylamino]-ethyl)-3-chloro-benzoic acid (IC50: 0.0007 mM) [Colarusso 2003]; 4-(2-[2-[2-(4-Carboxy-2-isobutoxycarbonylamino-butyrylamino)-4-methyl-pentanoylamino]-3-mercapto-propionylamino]-ethyl)-3-chloro-benzoic acid methyl ester (IC50: 0.0032 mM) [Colarusso 2003]
Inhibitors (-) in Hepacivirus C: 4-(2-[2-[2-(4-carboxy-2-isobutoxycarbonylamino-butyrylamino)-4-methyl-pentanoylamino]-3-mercapto-propionylamino]-ethyl)-benzoic acid (IC50: 0.002 mM) [Colarusso 2003]; 4-(2-[2-[2-(4-Carboxy-2-isobutoxycarbonylamino-butyrylamino)-4-methyl-pentanoylamino]-3-mercapto-propionylamino]-ethyl)-benzoic acid methyl ester (IC50: 0.017 mM) [Colarusso 2003]; 4-Benzyloxycarbonylamino-4-[1-(2-mercapto-1-phenethylcarbamoyl-ethylcarbamoyl)-3-methyl-butylcarbamoyl]-butyric acid (IC50: 0.04 mM) [Colarusso 2003]; 4-Isobutoxycarbonylamino-4-[1-(2-mercapto-1-phenethylcarbamoyl-ethylcarbamoyl)-3-methyl-butylcarbamoyl]-butyric acid (IC50: 0.019 mM) [Colarusso 2003]; 4-tert-Butoxycarbonylamino-4-(1-[1-[2-(2-chloro-phenyl)-ethylcarbamoyl]-2-mercapto-ethylcarbamoyl]-3-methyl-butylcarbamoyl)-butyric acid (IC50: 0.0065 mM) [Colarusso 2003]; 4-tert-Butoxycarbonylamino-4-(1-[1-[2-(2-chloro-phenyl)-ethylcarbamoyl]-3,3-difluoro-propenylcarbamoyl]-3-methyl-butylcarbamoyl)-butyric acid [Colarusso 2003]; 4-tert-Butoxycarbonylamino-4-[1-(1-carboxy-2-mercapto-ethylcarbamoyl)-3-methyl-butylcarbamoyl]-butyric acid (IC50: above 0.2 mM) [Colarusso 2003]; 4-tert-Butoxycarbonylamino-4-[1-(2-mercapto-1-phenethylcarbamoyl-ethylcarbamoyl)-3-methyl-butylcarbamoyl]-butyric acid (IC50: 0.027 mM) [Colarusso 2003]; 4-[1-(1-Benzylcarbamoyl-2-mercapto-ethylcarbamoyl)-3-methyl-butylcarbamoyl]-4-tert-butoxycarbonylamino-butyric acid (IC50: above 0.2 mM) [Colarusso 2003]; 4-[2-[2-(2-Acetylamino-3-carboxy-propionylamino)-4-carboxy-butyrylamino]-3,3-diphenyl-propionylamino]-4-(1-[1-[2-(2-chloro-phenyl)-ethylcarbamoyl]-2-mercapto-ethylcarbamoyl]-2-cyclohexyl-ethylcarbamoyl)-butyric acid (IC50: 2 nM) [Colarusso 2003]; 4-[2-[2-(2-Acetylamino-3-carboxy-propionylamino)-4-carboxy-butyrylamino]-3,3-diphenyl-propionylamino]-4-[1-(1-benzylcarbamoyl-2-mercapto-ethylcarbamoyl)-2-cyclohexyl-ethylcarbamoyl]-butyric acid (IC50: 250 nM) [Colarusso 2003]; 4-[2-[2-(2-Acetylamino-3-carboxy-propionylamino)-4-carboxy-butyrylamino]-3,3-diphenyl-propionylamino]-4-[2-cyclohexyl-1-(2-mercapto-1-phenethylcarbamoyl-ethylcarbamoyl)-ethylcarbamoyl]-butyric acid (IC50: 7 nM) [Colarusso 2003]; 4-[2-[2-(2-Acetylamino-3-carboxy-propionylamino)-4-carboxy-butyrylamino]-3,3-diphenyl-propionylamino]-4-[2-cyclohexyl-1-[1-(2-cyclohexyl-ethylcarbamoyl)-2-mercapto-ethylcarbamoyl]-ethylcarbamoyl]-butyric acid (IC50: 1540 nM) [Colarusso 2003]; 4-[2-[2-(2-Acetylamino-3-carboxy-propionylamino)-4-carboxy-butyrylamino]-3,3-diphenyl-propionylamino]-4-[2-cyclohexyl-1-[1-(indan-2-ylcarbamoyl)-2-mercapto-ethylcarbamoyl]-ethylcarbamoyl]-butyric acid (IC50: 1700 nM) [Colarusso 2003]
Inhibitors (-) in Hepacivirus C: 4-[2-[2-(2-Acetylamino-3-carboxy-propionylamino)-4-carboxy-butyrylamino]-3,3-diphenyl-propionylamino]-4-[2-cyclohexyl-1-[2-mercapto-1-(2-phenyl-cyclopropylcarbamoyl)-ethylcarbamoyl]-ethylcarbamoyl]-butyric acid (IC50: 1500 nM) [Colarusso 2003]; 4-[2-[2-(2-Acetylamino-3-carboxy-propionylamino)-4-carboxy-butyrylamino]-3,3-diphenyl-propionylamino]-4-[2-cyclohexyl-1-[2-mercapto-1-(3-phenyl-propylcarbamoyl)-ethylcarbamoyl]-ethylcarbamoyl]-butyric acid (IC50: 210 nM) [Colarusso 2003]; 4-[2-[2-(2-Acetylamino-3-carboxy-propionylamino)-4-carboxy-butyrylamino]-3,3-diphenyl-propionylamino]-4-[2-cyclohexyl-1-[2-mercapto-1-(methyl-phenethyl-carbamoyl)-ethylcarbamoyl]-ethylcarbamoyl]-butyric acid (IC50: 0.07 mM) [Colarusso 2003]; [1-[1-(2-Mercapto-1-phenethylcarbamoyl-ethylcarbamoyl)-3-methyl-butylcarbamoyl]-2-methyl-propyl]-carbamic acid benzyl ester (IC50: 0.4 mM) [Colarusso 2003]; (2R)-2-(acetylamino)-3-(4-hydroxy-3,5-diiodophenyl)propanoic acid [Wyss 2004]; (2R)-2-[(tert-butoxycarbonyl)amino]-3-(4-hydroxy-3,5-diiodophenyl)propanoic acid [Wyss 2004]; (2S)-2-[(tert-butoxycarbonyl)amino]-3-(4-hydroxy-3,5-diiodophenyl)propanoic acid [Wyss 2004]; (4-acetylphenoxy)acetic acid [Wyss 2004]; (4-aminophenyl)(2-aminopyridin-3-yl)methanone [Wyss 2004]; (4-aminophenyl)(phenyl)methanone [Wyss 2004]; (4-methoxyphenyl)(1H-pyrrol-2-yl)methanone [Wyss 2004]; 1-(4-aminophenyl)-2-phenylethane-1,2-dione [Wyss 2004]; 1-benzofuran-2-carboxylic acid [Wyss 2004]; 1-benzothiophene-2-carboxylic acid [Wyss 2004]; 1-methyl-1H-indole-2-carboxylic acid [Wyss 2004]; 1H-indole-2-carboxylic acid [Wyss 2004]; 2-(3-chlorobenzoyl)benzoic acid [Wyss 2004]; 2-(4-carboxybenzoyl)benzoic acid [Wyss 2004]; 2-(4-chlorobenzoyl)-6-(methoxycarbonyl)benzoic acid [Wyss 2004]; 2-(4-chlorobenzoyl)-6-[(dimethylamino)carbonyl]benzoic acid [Wyss 2004]; 2-(4-chlorobenzoyl)benzoic acid [Wyss 2004]; 2-(4-chlorobenzyl)benzoic acid [Wyss 2004]; 2-(4-chlorophenoxy)benzoic acid [Wyss 2004]; 2-(4-fluorobenzoyl)benzoic acid [Wyss 2004]; 2-(4-fluorophenoxy)benzoic acid [Wyss 2004]; 2-(4-hydroxybenzoyl)-4-methylbenzoic acid [Wyss 2004]; 2-(4-hydroxybenzoyl)benzoic acid [Wyss 2004]; 2-(4-hydroxybenzyl)benzoic acid [Wyss 2004]; 2-(4-methoxybenzoyl)benzoic acid [Wyss 2004]; 2-(4-methylbenzoyl)benzoic acid [Wyss 2004]; 2-(4-[3-[1-Carboxy-2-(4-hydroxy-3,5-diiodo-phenyl)-ethylcarbamoyloxy]-propoxy]-benzoyl)-benzoic acid (competitive) [Wyss 2004]; 2-(4-[3-[1-tert-Butoxycarbonyl-2-(4-hydroxy-3,5-diiodo-phenyl)-ethylcarbamoyloxy]-propoxy]-benzoyl)-benzoic acid tert-butyl ester (competitive) [Wyss 2004]
Inhibitors (-) in Hepacivirus C: 2-(carboxymethyl)-6-(4-chlorobenzoyl)benzoic acid [Wyss 2004]; 2-chloro-6-(4-chloro-benzoyl)-benzoic acid [Wyss 2004]; 2-[4-(3-carboxypropyl)benzoyl]benzoic acid [Wyss 2004]; 2-[4-(trifluoromethyl)benzoyl]benzoic acid [Wyss 2004]; 3-(4-acetylphenoxy)propanoic acid [Wyss 2004]; 3-(4-hydroxy-3,5-diiodophenyl)-2-phenylpropanoic acid [Wyss 2004]; 3-(4-hydroxy-3,5-diiodophenyl)-3-phenylpropanoic acid [Wyss 2004]; 3-(4-hydroxy-3,5-diiodophenyl)propanoic acid [Wyss 2004]; 4-(4-hydroxy-3,5-diiodophenyl)butanoic acid [Wyss 2004]; 4-(trifluoroacetyl)benzoic acid [Wyss 2004]; 4-chloro-1H-indole-2-carboxylic acid [Wyss 2004]; 4-hydroxy-2-(4-hydroxybenzoyl)benzoic acid [Wyss 2004]; 4-hydroxy-3,5-diiodobenzoic acid [Wyss 2004]; 4-methoxy-2-(4-methoxybenzoyl)benzoic acid [Wyss 2004]; 5-bromo-1H-indole-2-carboxylic acid [Wyss 2004]; 5-bromo-2-(4-hydroxybenzoyl)benzoic acid [Wyss 2004]; 5-chloro-1-benzofuran-2-carboxylic acid [Wyss 2004]; 5-chloro-1H-indole-2-carboxylic acid [Wyss 2004]; 5-fluoro-1H-indole-2-carboxylic acid [Wyss 2004]; 5-methoxy-1-benzothiophene-2-carboxylic acid [Wyss 2004]; 5-methoxy-1H-indole-2-carboxylic acid [Wyss 2004]; 5-methyl-1H-indole-2-carboxylic acid [Wyss 2004]; 6-chloro-1H-indole-2-carboxylic acid [Wyss 2004]; 7-bromo-1H-indole-2-carboxylic acid [Wyss 2004]; 7-chloro-1H-indole-2-carboxylic acid [Wyss 2004]; bis(4-aminophenyl)methanone [Wyss 2004]; cyclopropyl(4-methoxyphenyl)methanone [Wyss 2004]; 1-([1-[2-(2-acetylamino-2-cyclohexyl-acetylamino)-3-methyl-butyryl]-4-benzyloxy-pyrrolidine-2-carbonyl]-amino)-2-vinyl-cyclopropanecarboxylic acid (IC50: 0.0097 mM) [Rancourt 2004]; 1-([1-[2-(2-acetylamino-2-cyclohexyl-acetylamino)-3-methyl-butyryl]-4-benzyloxy-pyrrolidine-2-carbonyl]-amino)-cyclopropanecarboxylic acid (IC50: 0.33 mM) [Rancourt 2004]; 1-[[1-[2-(2-acetylamino-2-cyclohexyl-acetylamino)-3-methyl-butyryl]-4-(2-phenyl-quinolin-4-yloxy)-pyrrolidine-2-carbonyl]-amino]-2-vinyl-cyclopropanecarboxylic acid [Rancourt 2004]; 1-[[1-[2-(2-acetylamino-2-cyclohexyl-acetylamino)-3-methyl-butyryl]-4-(2-phenyl-quinolin-4-yloxy)-pyrrolidine-2-carbonyl]-amino]-cyclopropanecarboxylic acid [Rancourt 2004]; 1-[[1-[2-(2-acetylamino-2-cyclohexyl-acetylamino)-3-methyl-butyryl]-4-(7-methoxy-quinolin-4-yloxy)-pyrrolidine-2-carbonyl]-amino]-2-vinyl-cyclopropanecarboxylic acid [Rancourt 2004]; 1-[[1-[2-(2-Acetylamino-2-cyclohexyl-acetylamino)-3-methyl-butyryl]-4-(7-methoxy-quinolin-4-yloxy)-pyrrolidine-2-carbonyl]-amino]-cyclopropanecarboxylic acid [Rancourt 2004]
Inhibitors (-) in Hepacivirus C: 1-[[1-[2-(2-Acetylamino-2-cyclohexyl-acetylamino)-3-methyl-butyryl]-4-(naphthalen-1-ylmethoxy)-pyrrolidine-2-carbonyl]-amino]-2,2-diethyl-cyclopropanecarboxylic acid (IC50: 0.31 mM) [Rancourt 2004]; 1-[[1-[2-(2-Acetylamino-2-cyclohexyl-acetylamino)-3-methyl-butyryl]-4-(naphthalen-1-ylmethoxy)-pyrrolidine-2-carbonyl]-amino]-2-ethyl-cyclopropanecarboxylic acid (IC50: 0.0048 mM) [Rancourt 2004]; 1-[[1-[2-(2-acetylamino-2-cyclohexyl-acetylamino)-3-methyl-butyryl]-4-(naphthalen-1-ylmethoxy)-pyrrolidine-2-carbonyl]-amino]-2-vinyl-cyclopropanecarboxylic acid (IC50: 0.00063 mM) [Rancourt 2004]; 1-[[1-[2-(2-acetylamino-2-cyclohexyl-acetylamino)-3-methyl-butyryl]-4-(naphthalen-1-ylmethoxy)-pyrrolidine-2-carbonyl]-amino]-cyclopropanecarboxylic acid (IC50: 0.014 mM) [Rancourt 2004]; 2-([1-[2-(2-acetylamino-2-cyclohexyl-acetylamino)-3-methyl-butyryl]-4-benzyloxy-pyrrolidine-2-carbonyl]-amino)-pentanoic acid (IC50: 0.53 MM) [Rancourt 2004]; 2-([1-[2-(2-acetylamino-2-cyclohexyl-acetylamino)-3-methyl-butyryl]-4-benzyloxy-pyrrolidine-2-carbony]}-amino)-3-mercapto-propionic acid (IC50: 0.14 mM) [Rancourt 2004]; 1-([1-[2-(2-Acetylamino-2-cyclohexyl-acetylamino)-3-methyl-butyryl]-4-hydroxy-pyrrolidine-2-carbonyl]-amino)-cyclopropanecarboxylic acid (IC50: above 1 mM) [Poupart 2001]; 1-([1-[2-(2-Acetylamino-2-cyclohexyl-acetylamino)-3-methyl-butyryl]-4-phenoxy-pyrrolidine-2-carbonyl]-amino)-cyclopropanecarboxylic acid (IC50: above 0.08 mM) [Poupart 2001]; 1-([4-(3'-Acetylamino-biphenyl-3-yloxy)-1-[2-(2-acetylamino-2-cyclohexyl-acetylamino)-3-methyl-butyryl]-pyrrolidine-2-carbonyl]-amino)-cyclopropanecarboxylic acid (IC50: 0.006 mM) [Poupart 2001]; 1-[[1-[2-(2-Acetylamino-2-cyclohexyl-acetylamino)-3-methyl-butyryl]-4-(2-bromo-phenoxy)-pyrrolidine-2-carbonyl]-amino]-cyclopropanecarboxylic acid (IC50: 0.025 mM) [Poupart 2001]; 1-[[1-[2-(2-Acetylamino-2-cyclohexyl-acetylamino)-3-methyl-butyryl]-4-(2-thiophen-3-yl-pyridin-3-yloxy)-pyrrolidine-2-carbonyl]-amino]-cyclopropanecarboxylic acid (IC50: above 0.2 mM) [Poupart 2001]; 1-[[1-[2-(2-Acetylamino-2-cyclohexyl-acetylamino)-3-methyl-butyryl]-4-(3'-nitro-biphenyl-3-yloxy)-pyrrolidine-2-carbonyl]-amino]-cyclopropanecarboxylic acid (IC50: 0.006 mM) [Poupart 2001]; 1-[[1-[2-(2-Acetylamino-2-cyclohexyl-acetylamino)-3-methyl-butyryl]-4-(3-bromo-phenoxy)-pyrrolidine-2-carbonyl]-amino]-cyclopropanecarboxylic acid (IC50: 0.05 mM) [Poupart 2001]; 1-[[1-[2-(2-Acetylamino-2-cyclohexyl-acetylamino)-3-methyl-butyryl]-4-(3-morpholin-4-yl-phenoxy)-pyrrolidine-2-carbonyl]-amino]-cyclopropanecarboxylic acid (IC50: 0.032 mM) [Poupart 2001]
Inhibitors (-) in Hepacivirus C: 1-[[1-[2-(2-Acetylamino-2-cyclohexyl-acetylamino)-3-methyl-butyryl]-4-(4'-methoxy-biphenyl-2-yloxy)-pyrrolidine-2-carbonyl]-amino]-cyclopropanecarboxylic acid (IC50: above 0.2 mM) [Poupart 2001]; 1-[[1-[2-(2-Acetylamino-2-cyclohexyl-acetylamino)-3-methyl-butyryl]-4-(4'-methoxy-biphenyl-4-yloxy)-pyrrolidine-2-carbonyl]-amino]-cyclopropanecarboxylic acid (IC50: 0.035 mM) [Poupart 2001]; 1-[[1-[2-(2-Acetylamino-2-cyclohexyl-acetylamino)-3-methyl-butyryl]-4-(4-bromo-phenoxy)-pyrrolidine-2-carbonyl]-amino]-cyclopropanecarboxylic acid (IC50: 0.025 mM) [Poupart 2001]; 1-[[1-[2-(2-Acetylamino-2-cyclohexyl-acetylamino)-3-methyl-butyryl]-4-(4-bromo-phenylsulfanyl)-pyrrolidine-2-carbonyl]-amino]-cyclopropanecarboxylic acid (IC50: 0.04 mM) [Poupart 2001]; 1-[[1-[2-(2-Acetylamino-2-cyclohexyl-acetylamino)-3-methyl-butyryl]-4-(4-chloro-phenoxy)-pyrrolidine-2-carbonyl]-amino]-cyclopropanecarboxylic acid (IC50: 0.05 mM) [Poupart 2001]; 1-[[1-[2-(2-Acetylamino-2-cyclohexyl-acetylamino)-3-methyl-butyryl]-4-(4-fluoro-phenoxy)-pyrrolidine-2-carbonyl]-amino]-cyclopropanecarboxylic acid (IC50: 0.1 mM) [Poupart 2001]; 1-[[1-[2-(2-Acetylamino-2-cyclohexyl-acetylamino)-3-methyl-butyryl]-4-(4-iodo-phenoxy)-pyrrolidine-2-carbonyl]-amino]-cyclopropanecarboxylic acid (IC50: 0.01 mM) [Poupart 2001]; 1-[[1-[2-(2-Acetylamino-2-cyclohexyl-acetylamino)-3-methyl-butyryl]-4-(5-chloro-quinolin-8-yloxy)-pyrrolidine-2-carbonyl]-amino]-cyclopropanecarboxylic acid (IC50: 0.1 mM) [Poupart 2001]; 1-[[1-[2-(2-Acetylamino-2-cyclohexyl-acetylamino)-3-methyl-butyryl]-4-(6-methoxy-quinolin-4-yloxy)-pyrrolidine-2-carbonyl]-amino]-cyclopropanecarboxylic acid (IC50: 0.016 mM) [Poupart 2001]; 1-[[1-[2-(2-Acetylamino-2-cyclohexyl-acetylamino)-3-methyl-butyryl]-4-(7-chloro-quinolin-4-yloxy)-pyrrolidine-2-carbonyl]-amino]-cyclopropanecarboxylic acid (IC50: 0.002 mM) [Poupart 2001]; 1-[[1-[2-(2-Acetylamino-2-cyclohexyl-acetylamino)-3-methyl-butyryl]-4-(7-methoxy-quinolin-4-yloxy)-pyrrolidine-2-carbonyl]-amino]-cyclopropanecarboxylic acid (IC50: 0.0008 mM) [Poupart 2001]; 1-[[1-[2-(2-Acetylamino-2-cyclohexyl-acetylamino)-3-methyl-butyryl]-4-(7-trifluoromethyl-quinolin-4-yloxy)-pyrrolidine-2-carbonyl]-amino]-cyclopropanecarboxylic acid (IC50: 0.006 mM) [Poupart 2001]; 1-[[1-[2-(2-Acetylamino-2-cyclohexyl-acetylamino)-3-methyl-butyryl]-4-(7-trifluoromethyl-quinolin-4-ylsulfanyl)-pyrrolidine-2-carbonyl]-amino]-cyclopropanecarboxylic acid (IC50: 0.009 mM) [Poupart 2001]; 1-[[1-[2-(2-Acetylamino-2-cyclohexyl-acetylamino)-3-methyl-butyryl]-4-(benzothiazol-2-yloxy)-pyrrolidine-2-carbonyl]-amino]-cyclopropanecarboxylic acid (IC50: 0.02 mM) [Poupart 2001]
Inhibitors (-) in Hepacivirus C: 1-[[1-[2-(2-Acetylamino-2-cyclohexyl-acetylamino)-3-methyl-butyryl]-4-(benzothiazol-2-ylsulfanyl)-pyrrolidine-2-carbonyl]-amino]-cyclopropanecarboxylic acid (IC50: 0.02 mM) [Poupart 2001]; 1-[[1-[2-(2-Acetylamino-2-cyclohexyl-acetylamino)-3-methyl-butyryl]-4-(biphenyl-2-yloxy)-pyrrolidine-2-carbonyl]-amino]-cyclopropanecarboxylic acid (IC50: above 0.2 mM) [Poupart 2001]; 1-[[1-[2-(2-Acetylamino-2-cyclohexyl-acetylamino)-3-methyl-butyryl]-4-(biphenyl-3-yloxy)-pyrrolidine-2-carbonyl]-amino]-cyclopropanecarboxylic acid (IC50: 0.006 mM) [Poupart 2001]; 1-[[1-[2-(2-Acetylamino-2-cyclohexyl-acetylamino)-3-methyl-butyryl]-4-(biphenyl-4-yloxy)-pyrrolidine-2-carbonyl]-amino]-cyclopropanecarboxylic acid (IC50: 0.035 mM) [Poupart 2001]; 1-[[1-[2-(2-Acetylamino-2-cyclohexyl-acetylamino)-3-methyl-butyryl]-4-(isoquinolin-1-yloxy)-pyrrolidine-2-carbonyl]-amino]-cyclopropanecarboxylic acid (IC50: 0.008 mM) [Poupart 2001]; 1-[[1-[2-(2-Acetylamino-2-cyclohexyl-acetylamino)-3-methyl-butyryl]-4-(isoquinolin-4-yloxy)-pyrrolidine-2-carbonyl]-amino]-cyclopropanecarboxylic acid (IC50: 0.004 mM) [Poupart 2001]; 1-[[1-[2-(2-Acetylamino-2-cyclohexyl-acetylamino)-3-methyl-butyryl]-4-(pyridin-3-yloxy)-pyrrolidine-2-carbonyl]-amino]-cyclopropanecarboxylic acid (IC50: 0.19 mM) [Poupart 2001]; 1-[[1-[2-(2-Acetylamino-2-cyclohexyl-acetylamino)-3-methyl-butyryl]-4-(pyridin-4-yloxy)-pyrrolidine-2-carbonyl]-amino]-cyclopropanecarboxylic acid (IC50: 0.17 mM) [Poupart 2001]; 1-[[1-[2-(2-Acetylamino-2-cyclohexyl-acetylamino)-3-methyl-butyryl]-4-(quinolin-4-yloxy)-pyrrolidine-2-carbonyl]-amino]-cyclopropanecarboxylic acid (IC50: 0.005 mM) [Poupart 2001]; 1-[[1-[2-(2-Acetylamino-2-cyclohexyl-acetylamino)-3-methyl-butyryl]-4-(quinolin-8-yloxy)-pyrrolidine-2-carbonyl]-amino]-cyclopropanecarboxylic acid (IC50: 0.25 mM) [Poupart 2001]; 2'-[1-[2-(2-Acetylamino-2-cyclohexyl-acetylamino)-3-methyl-butyryl]-5-(1-carboxy-cyclopropylcarbamoyl)-pyrrolidin-3-yloxy]-biphenyl-4-carboxylic acid (IC50: above 0.2 mM) [Poupart 2001]; solid-phase synthesis of peptidomimetic inhibitors [Poupart 2001]; L-Valine, N-[[[(1S)-1-[[(3'aR,6'aS)-1'-(cyclopropylcarbonyl)hexahydro-2'-oxospiro[cyclobutane-1,3'(4'H)-pyrrolo[3,2-b]pyrrol]-4'-yl]carbonyl]-2-methylpropyl]amino]carbonyl]-, 1,1-dimethylethyl ester [Slater 2003]; L-Valine, N-[[[(1S)-1-[[(3'aR,6'aS)-1'-(cyclopropylcarbonyl)hexahydro-2'-oxospiro[cyclobutane-1,3'(4'H)-pyrrolo[3,2-b]pyrrol]-4'-yl]carbonyl]-2-methylpropyl]amino]carbonyl]-, methyl ester [Slater 2003]
Inhibitors (-) in Hepacivirus C: L-Valine, N-[[[(1S)-1-[[(3'aR,6'aS)-1'-(cyclopropylcarbonyl)hexahydro-2'-oxospiro[cyclobutane-1,3'(4'H)-pyrrolo[3,2-b]pyrrol]-4'-yl]carbonyl]-2-methylpropyl]amino]carbonyl]-, phenylmethyl ester [Slater 2003]; L-Valine, N-[[[(1S)-1-[[(3'aR,6'aS)-1'-(cyclopropylcarbonyl)hexahydro-2'-oxospiro[cyclobutane-1,3'(4'H)-pyrrolo[3,2-b]pyrrol]-4'-yl]carbonyl]-2-methylpropyl]amino]sulfonyl]-, 1,1-dimethylethyl ester [Slater 2003]; Spiro[cyclobutane-1,3'(2'H)-pyrrolo[3,2-b]pyrrol]-2'-one, 1'-(cyclopropylcarbonyl)-4'-[(2S)-2-[[(ethylamino)carbonyl]amino]-3-methyl-1-oxobutyl]hexahydro-, (3'aR,6'aS)- [Slater 2003]; Spiro[cyclobutane-1,3'(2'H)-pyrrolo[3,2-b]pyrrol]-2'-one, 1'-(cyclopropylcarbonyl)-4'-[(2S)-2-[[[(cyclopropylmethyl)amino]carbonyl]amino]-3-methyl-1-oxobutyl]hexahydro-, (3'aR,6'aS)- [Slater 2003]; Spiro[cyclobutane-1,3'(2'H)-pyrrolo[3,2-b]pyrrol]-2'-one, 1'-(cyclopropylcarbonyl)-4'-[(2S)-2-[[[[3-(dimethylamino)propyl]methylamino]carbonyl]amino]-3-methyl-1-oxobutyl]hexahydro-, (3'aR,6'aS)- (IC50: 0.00066 mM) [Slater 2003]; Spiro[cyclobutane-1,3'(2'H)-pyrrolo[3,2-b]pyrrol]-2'-one, 1'-(cyclopropylcarbonyl)hexahydro-4'-[(2S)-2-[[[[(1S)-1-(hydroxymethyl)-2-methylpropyl]amino]carbonyl]amino]-3-methyl-1-oxobutyl]-, (3'aR,6'aS)- [Slater 2003]; Spiro[cyclobutane-1,3'(2'H)-pyrrolo[3,2-b]pyrrol]-2'-one, 1'-(cyclopropylcarbonyl)hexahydro-4'-[(2S)-3-methyl-1-oxo-2-[[(2-propenylamino)carbonyl]amino]butyl]-, (3'aR,6'aS)- [Slater 2003]; Spiro[cyclobutane-1,3'(2'H)-pyrrolo[3,2-b]pyrrol]-2'-one, 1'-(cyclopropylcarbonyl)hexahydro-4'-[(2S)-3-methyl-1-oxo-2-[[(propylamino)carbonyl]amino]butyl]-, (3'aR,6'aS)- [Slater 2003]; Spiro[cyclobutane-1,3'(2'H)-pyrrolo[3,2-b]pyrrol]-2'-one, 1'-(cyclopropylcarbonyl)hexahydro-4'-[(2S)-3-methyl-1-oxo-2-[[[(2,2,2-trifluoroethyl)amino]carbonyl]amino]butyl]-, (3'aR,6'aS)- [Slater 2003]; Spiro[cyclobutane-1,3'(2'H)-pyrrolo[3,2-b]pyrrol]-2'-one, 1'-(cyclopropylcarbonyl)hexahydro-4'-[(2S)-3-methyl-2-[[[(1-methylethyl)amino]carbonyl]amino]-1-oxobutyl]-, (3'aR,6'aS)- [Slater 2003]; Spiro[cyclobutane-1,3'(2'H)-pyrrolo[3,2-b]pyrrol]-2'-one, 1'-(cyclopropylcarbonyl)hexahydro-4'-[(2S)-3-methyl-2-[[[[(1S)-2-methyl-1-[[4-(2-pyrimidinyl)-1-piperazinyl]carbonyl]propyl]amino]carbonyl]amino]-1-oxobutyl]-, (3'aR,6'aS)- [Slater 2003]; Spiro[cyclobutane-1,3'(2'H)-pyrrolo[3,2-b]pyrrol]-2'-one, 4',4'''-[sulfonylbis[imino[(2S)-2-(1-methylethyl)-1-oxo-2,1-ethanediyl]]]bis[1'-(cyclopropylcarbonyl)hexahydro]-, (3'aR,3'''aR,6'aS,6'''aS)- [Slater 2003]
Inhibitors (-) in Hepacivirus C: Spiro[cyclobutane-1,3'(2'H)-pyrrolo[3,2-b]pyrrol]-2'-one, 4'-[(2S)-2-amino-3-methyl-1-oxobutyl]-1'-(cyclopropylcarbonyl)hexahydro-, monohydrochloride, (3'aR,6'aS)- [Slater 2003]; Spiro[cyclobutane-1,3'(2'H)-pyrrolo[3,2-b]pyrrol]-2'-one, 4'-[(2S)-2-[(aminocarbonyl)amino]-3-methyl-1-oxobutyl]-1'-(cyclopropylcarbonyl)hexahydro-, (3'aR,6'aS)- [Slater 2003]; Spiro[cyclobutane-1,3'(2'H)-pyrrolo[3,2-b]pyrrol]-2'-one, 4'-[(2S)-2-[[(cyclohexylamino)carbonyl]amino]-3-methyl-1-oxobutyl]-1'-(cyclopropylcarbonyl)hexahydro-, (3'aR,6'aS)- [Slater 2003]; Spiro[cyclobutane-1,3'(2'H)-pyrrolo[3,2-b]pyrrol]-2'-one, 4'-[(2S)-2-[[(cyclopentylamino)carbonyl]amino]-3-methyl-1-oxobutyl]-1'-(cyclopropylcarbonyl)hexahydro-, (3'aR,6'aS)- [Slater 2003]; Spiro[cyclobutane-1,3'(2'H)-pyrrolo[3,2-b]pyrrol]-2'-one, 4'-[(2S)-2-[[(cyclopropylamino)carbonyl]amino]-3-methyl-1-oxobutyl]-1'-(cyclopropylcarbonyl)hexahydro-, (3'aR,6'aS)- [Slater 2003]; [1-(6-Ethyl-4-methanesulfonyl-5-oxo-hexahydro-pyrrolo[3,2-b]pyrrole-1-carbonyl)-2-methyl-propyl]-carbamic acid tert-butyl ester (IC50: 0.0005 mM) [Slater 2003]; acetyl-Asp-D-(gamma-carboxyglutamic acid)-Leu-Ile-(beta-cyclohexylalanine)-Cys [Poliakov 2002]; acetyl-Asp-Glu-(3,3-diphenylalanine)-Glu-(beta-cyclohexylalanine)-Cys [Poliakov 2002]; acetyl-Asp-Glu-(3,3-diphenylalanine)-Ile-(beta-cyclohexylalanine)-Cys [Poliakov 2002]; acetyl-Asp-Glu-Leu-Glu-(beta-cyclohexylalanine)-Cys [Poliakov 2002]; acetyl-Asp-Glu-Met-Glu-Glu-Cys [Poliakov 2002]; Asp-Glu-Leu-Ile-L-cyclohexylalanine-aminobutyryl-(Me)Ala-Ser-His-Leu (IC50: 5 mM) [Casbarra 2002]; Asp-Glu-Leu-Ile-L-cyclohexylalanine-Cys-OH (IC50: 15 nM) [Casbarra 2002]; Asp-Glu-Leu-Ile-L-cyclohexylalanine-Cys-Pro-L-cyclohexylalanine-Asp-Leu (IC50 below 0.2 nM) [Casbarra 2002]; Asp-Glu-Leu-Ile-L-cyclohexylalanine-Cys-Pro-Nle-Ser-Leu (IC50: 10 nM) [Casbarra 2002]; the effect of prime-site occupancy on the enzyme structure [Casbarra 2002]; acetyl-Asp-(D-Glu)-(allyloxycarbonyl-L-lysine)-(L-cyclohexylalanine)-Cys-OH [Beyer 2001]; acetyl-Asp-(D-Glu)-Leu-Ile-L-cyclohexylalanine-Cys-OH [Beyer 2001]; acetyl-Asp-(D-Glu)-Tyr-Ile-L-cyclohexylalanine-Cys-OH [Beyer 2001]; acetyl-Asp-(D-glutamine)-Leu-Ile-L-cyclohexylalanine-Cys-OH [Beyer 2001]; acetyl-Asp-(D-homoglutamate)-Leu-Ile-L-cyclohexylalanine-Cys-OH [Beyer 2001]; acetyl-Asp-(D-homoleucine)-Leu-Ile-(L-cyclohexylalanine)-Cys-OH [Beyer 2001]; acetyl-DEMEEC-OH [Beyer 2001]; acetyl-DYPSPC-OH [Beyer 2001]; acetyl-ECTTPC-OH [Beyer 2001]; acetyl-EDVVCC-OH [Beyer 2001]
Inhibitors (-) in Hepacivirus C: acetyl-QSVVCC-OH [Beyer 2001]; N-(tert-butoxycarbonyl)-D-valyl-(4S)-N-(1-carboxy-2-ethenylcyclopropyl)-4-[(7-methoxy-2-phenylquinolin-4-yl)oxy]-D-prolinamide (50% inhibition of processing of substrate SEAP-1 at 0.00026 mM) [Pacini 2004]; N-acetyl-L-alpha-aspartyl-L-alpha-glutamyl-b-phenyl-L-phenylalanyl-L-alpha-glutamyl-N-[1-(carboxycarbonyl)-3,3-difluoropropyl]-3-cyclohexyl-L-alaninamide (50% inhibition of processing of substrate SEAP-1 at 0.0067 mM) [Pacini 2004]; fluorescein-L-Asp-D-Glu-L-Leu-L-Ile-L-beta-cyclohexylalanine-L-Cys-L-Pro-L-beta-cyclohexylalanine-L-Asp-L-Leu-NH2 (i.e. PepInh-1, noncleavable decapeptidyl inhibitor) [Hamill 2005]; BILN 2061 (significantly less active on genotype 2 and 3 enzyme) [Tong 2006]; VX-950 (equally active on enzyme from all three genotypes) [Tong 2006]; inhibitors with electrophilic C-terminal residues are generally non-selective while compounds with non-electrophilic C-terminal residues are more selective. Compounds with P1 aminobutyric acid residues are non-selective, while 1-aminocyclopropanecarboxylic acid and norvaline-based inhibitors are generally selective. Most potent and selective inhibitors contain a non-electrophilic phenyl acyl sulfonamide C-terminal residue [Poliakov 2004]; Suc-L-Asp-D-Glu-L-Leu-L-Ile-L-(cyclohexyl)Ala-1-aminocyclopropane-1-carboxylic acid (comparison with inhibitory effect on human leukocyte elastase, porcine pancreatic elastase, bovine pancreatic chymotrypsin, and cathepsin B) [Poliakov 2004]; Suc-L-Asp-D-Glu-L-Leu-L-Ile-L-(cyclohexyl)Ala-1-aminocyclopropane-1-carboxylic acid-COOH (comparison with inhibitory effect on human leukocyte elastase, porcine pancreatic elastase, bovine pancreatic chymotrypsin, and cathepsin B) [Poliakov 2004]; Suc-L-Asp-D-Glu-L-Leu-L-Ile-L-(cyclohexyl)Ala-1-aminocyclopropane-1-carboxylic acid-NHSO2Ph (comparison with inhibitory effect on human leukocyte elastase, porcine pancreatic elastase, bovine pancreatic chymotrypsin, and cathepsin B) [Poliakov 2004]; Suc-L-Asp-D-Glu-L-Leu-L-Ile-L-(cyclohexyl)Ala-L-2-aminovaleryl-NHSO2Ph (comparison with inhibitory effect on human leukocyte elastase, porcine pancreatic elastase, bovine pancreatic chymotrypsin, and cathepsin B) [Poliakov 2004]; Suc-L-Asp-D-Glu-L-Leu-L-Ile-L-(cyclohexyl)Ala-L-aminobutyryl ((S)-2-amino-butanoyl)-C2F5 (comparison with inhibitory effect on human leukocyte elastase, porcine pancreatic elastase, bovine pancreatic chymotrypsin, and cathepsin B) [Poliakov 2004]; Suc-L-Asp-D-Glu-L-Leu-L-Ile-L-(cyclohexyl)Ala-L-Cys-OH (comparison with inhibitory effect on human leukocyte elastase, porcine pancreatic elastase, bovine pancreatic chymotrypsin, and cathepsin B) [Poliakov 2004]

References:
[Liu 2004] Liu, Y.; Stoll, V.S.; Richardson, P.L.; Saldivar, A.; Klaus, J.L.; Molla, A.; Kohlbrenner, W.; Kati, W.M. Hepatitis C NS3 protease inhibition by peptidyl-alpha-ketoamide inhibitors: kinetic mechanism and structure (2004), Arch. Biochem. Biophys., 421, 207-216.
[Hwang 2000] Hwang, J.; Fauzi, H.; Fukuda, K.; Sekiya, S.; Kakiuchi, N.; Shimotohno, K.; Taira, K.; Kusakabe, I.; Nishikawa, S. The RNA aptamer-binding site of hepatitis C virus NS3 protease (2000), Biochem. Biophys. Res. Commun., 279, 557-562.
[Kasai 2001] Kasai, N.; Tsumoto, K.; Niwa, S.; Misawa, S.; Ueno, T.; Hayashi, H.; Kumagai, I. Inhibition of the Hepatitis C Virus NS3 Protease Activity by Fv Fragment of Antibody 8D4 (2001), Biochem. Biophys. Res. Commun., 281, 416-424.
[Ingallinella 2000] Ingallinella, P.; Bianchi, E.; Ingenito, R.; Koch, U.; Steinkühler, C.; Altamura, S.; Pessi, A. Optimization of the P'-region of peptide inhibitors of hepatitis C virus NS3/4A protease (2000), Biochemistry, 39, 12898-12906.
[Narjes 2000] Narjes, F.; Brunetti, M.; Colarusso, S.; Gerlach, B.; Koch, U.; Biasiol, G.; Fattori, D.; de Francesco, R.; Matassa, V.G.; Steinkuhler, C. alpha-Ketoacids are potent slow binding inhibitors of the hepatitis C virus NS3 protease (2000), Biochemistry, 39, 1849-1861.
[Koch 2001] Koch, U.; Biasiol, G.; Brunetti, M.; Fattori, D.; Pallaoro, M.; Steinkühler, C. Role of charged residues in the catalytic mechanism of hepatitis C virus NS3 protease: electrostatic precollision guidance and transition-state stabilization (2001), Biochemistry, 40, 631-640.
[Ingallinella 2002] Ingallinella, P.; Fattori, D.; Altamura, S.; Steinkuhler, C.; Koch, U.; Cicero, D.; Bazzo, R.; Cortese, R.; Bianchi, E.; Pessi, A. Prime site binding inhibitors of a serine protease: NS3/4A of hepatitis C virus (2002), Biochemistry, 41, 5483-5492.
[Liu 2003] Liu, Y.; Saldivar, A.; Bess, J.; Solomon, L.; Chen, C.M.; Tripathi, R.; Barrett, L.; Richardson, P.L.; Molla, A.; Kohlbrenner, W.; Kati, W. Investigating the origin of the slow-binding inhibition of HCV NS3 serine protease by a novel substrate based inhibitor (2003), Biochemistry, 42, 8862-8869.
[Priestley 2002] Priestley, E.S.; De Lucca, I.; Ghavimi, B.; Erickson-Viitanen, S.; Decicco, C.P. P1 Phenethyl peptide boronic acid inhibitors of HCV NS3 protease (2002), Bioorg. Med. Chem. Lett., 12, 3199-3202.
[Archer 2002] Archer, S.J.; Camac, D.M.; Wu, Z.J.; Farrow, N.A.; Domaille, P.J.; Wasserman, Z.R.; Bukhtiyarova, M.; Rizzo, C.; Jagannathan, S.; Mersinger, L.J.; Kettner, C.A. Hepatitis C virus NS3 protease requires its NS4A cofactor peptide for optimal binding of a boronic acid inhibitor as shown by NMR (2002), Chem. Biol., 9, 79-92.
[Di Marco 2000] Di Marco, S.; Rizzi, M.; Volpari, C.; Walsh, M.A.; Narjes, F.; Colarusso, S.; De Francesco, R.; Matassa, V.G.; Sollazzo, M. Inhibition of the hepatitis C virus NS3/4A protease. The crystal structures of two protease-inhibitor complexes (2000), J. Biol. Chem., 275, 7152-7157.
[Colarusso 2003] Colarusso, S.; Koch, U.; Gerlach, B.; Steinkuhler, C.; De Francesco, R.; Altamura, S.; Matassa, V.G.; Narjes, F. Phenethyl amides as novel noncovalent inhibitors of hepatitis C virus NS3/4A protease: discovery, initial SAR, and molecular modeling (2003), J. Med. Chem., 46, 345-348.
[Wyss 2004] Wyss, D.F.; Arasappan, A.; Senior, M.M.; Wang, Y.S.; Beyer, B.M.; Njoroge, F.G.; McCoy, M.A. Non-peptidic small-molecule inhibitors of the single-chain hepatitis C virus NS3 protease/NS4A cofactor complex discovered by structure-based NMR screening (2004), J. Med. Chem., 47, 2486-2498.
[Rancourt 2004] Rancourt, J.; Cameron, D.R.; Gorys, V.; Lamarre, D.; Poirier, M.; Thibeault, D.; Llinas-Brunet, M. Peptide-based inhibitors of the hepatitis C virus NS3 protease: structure-activity relationship at the C-terminal position (2004), J. Med. Chem., 47, 2511-2522.
[Poupart 2001] Poupart, M.A.; Cameron, D.R.; Chabot, C.; Ghiro, E.; Goudreau, N.; Goulet, S.; Poirier, M.; Tsantrizos, Y.S. Solid-phase synthesis of peptidomimetic inhibitors for the hepatitis C virus NS3 protease (2001), J. Org. Chem., 66, 4743-4751.
[Slater 2003] Slater, M.J.; Amphlett, E.M.; Andrews, D.M.; Bamborough, P.; Carey, S.J.; Johnson, M.R.; Jones, P.S.; Mills, G.; Parry, N.R.; Somers, D.O.N.; Stewart, A.J.; Skarzynski, T. Pyrrolidine-5,5-trans-lactams. 4. Incorporation of a P3/P4 urea leads to potent intracellular inhibitors of hepatitis C virus NS3/4A protease (2003), Org. Lett., 5, 4627-4630.
[Poliakov 2002] Poliakov, A.; Hubatsch, I.; Shuman, C.F.; Stenberg, G.; Danielson, U.H. Expression and purification of recombinant full-length NS3 protease-helicase from a new variant of hepatitis C virus (2002), Protein Expr. Purif., 25, 363-371.
[Casbarra 2002] Casbarra, A.; Piaz, F.D.; Ingallinella, P.; Orru, S.; Pucci, P.; Pessi, A.; Bianchi, E. The effect of prime-site occupancy on the hepatitis C virus NS3 protease structure (2002), Protein Sci., 11, 2102-2112.
[Beyer 2001] Beyer, B.M.; Zhang, R.; Hong, Z.; Madison, V.; Malcolm, B.A. Effect of naturally occurring active site mutations on hepatitis C virus NS3 protease specificity (2001), Proteins Struct. Funct. Genet., 43, 82-88.
[Pacini 2004] Pacini, L.; Bartholomew, L.; Vitelli, A.; Migliaccio, G. Reporter substrates for assessing the activity of the hepatitis C virus NS3-4A serine protease in living cells (2004), Anal. Biochem., 331, 46-59.
[Hamill 2005] Hamill, P.; Jean, F. Enzymatic characterization of membrane-associated hepatitis C virus NS3-4A heterocomplex serine protease activity expressed in human cells (2005), Biochemistry, 44, 6586-6596.
[Tong 2006] Tong, X.; Guo, Z.; Wright-Minogue, J.; Xia, E.; Prongay, A.; Madison, V.; Qiu, P.; Venkatraman, S.; Velazquez, F.; Njoroge, F.G.; Malcolm, B.A. Impact of naturally occurring variants of HCV protease on the binding of different classes of protease inhibitors (2006), Biochemistry, 45, 1353-1361.
[Poliakov 2004] Poliakov, A.; Johansson, A.; Akerblom, E.; Oscarsson, K.; Samuelsson, B.; Hallberg, A.; Danielson, U.H. Structure-activity relationships for the selectivity of hepatitis C virus NS3 protease inhibitors (2004), Biochim. Biophys. Acta, 1672, 51-59.